Pathway figure: Multiple phases and regulation of cilium assembly
Paper: The regulation of cilium assembly and disassembly in development and disease. Lei Wang, et al. Development. 2018 Sep 15;145(18):dev151407. PMC6176931, F3
Automatic matches of the figure's words to Homo sapiens gene names (unchecked): RAB8A, USP8, NDEL1, EHD1, TTBK2, MARK4, KCTD17, INPP5E

Caption: The multiple phases and regulation of cilium assembly. The process of cilium assembly involves several successive stages. Cilium assembly is initiated upon cell cycle exit or after receiving developmental signals (1). PCVs are transported via microtubule-actin networks to the distal end of the MC and fuse into a larger CV (2). The process is accompanied by reorganization of the cytoskeleton, which drives the migration of centrioles from the cytoplasm to the cell membrane. CP110 is removed. Next, IFT complexes are continuously recruited to the ciliary base to allow axoneme elongation, while Rab8a is recruited to the MC to facilitate ciliary membrane extension (3). The transition zone is then assembled, and this is followed by axoneme elongation and membrane fusion. Inhibition of the ciliary disassembly pathway also allows outgrowth of the cilium (4). Key proteins that play a regulatory role at each stage of the assembly process are shown. PI(4)P, PtdIns(4)P.
